FRE4 (SGD:S000005343)
GO-CAM causal activity model. Organism: Saccharomyces cerevisiae S288C.

Annotated activities:
- FRE4 has ferric-chelate reductase activity [PMID 11120744]
- FRE4 acts in siderophore transport [PMID 11120744]
Other statements:
- FRE4 (located in plasma membrane) [PMID 11120744]